MNXR148620: R04251

Reaction: phosphonoacetate = phosphonoacetaldehyde
Not balanced or not checked.
Compounds:
- phosphonoacetate (MNXM3034; chebi:57488), C2H3O5P, charge -2, SMILES O=C([O-])CP(=O)([O-])O
- phosphonoacetaldehyde (MNXM803; chebi:58383), C2H4O4P, charge -1, SMILES O=CCP(=O)([O-])O

The same reaction in each source database:
- ModelSEED rxn02965 (R04251): Phosphonoacetaldehyde = Fosfonet
